Pathway: AMP biosynthesis via salvage pathway
Organism: Lachnospira eligens (strain ATCC 27750 / DSM 3376 / VPI C15-48 / C15-B4) (Eubacterium eligens)

Class: Purine metabolism

Sub-pathway: AMP from ADP
Step 1 of 1: Adenylate kinase, gene adk (EUBELI_00320), UniProt C4Z2V1, EC 2.7.4.3
  AMP + ATP = 2 ADP [RHEA:12973]
  Location: Cytoplasm
  Function: Catalyzes the reversible transfer of the terminal phosphate group between ATP and AMP. Plays an important role in cellular energy homeostasis and in adenine nucleotide metabolism.
  Evidence for the pathway: by sequence model
